3'-N-Debenzoyl-2'-deoxytaxol (cpd16338) in ModelSEED biochemistry

formula C40H48NO12, charge 1, mass 734.0; SMILES CC(=O)O[C@H]1C(=O)[C@@]2(C)C([C@H](OC(=O)c3ccccc3)[C@]3(O)C[C@H](OC(=O)C[C@@H]([NH3+])c4ccccc4)C(C)=C1C3(C)C)[C@]1(OC(C)=O)CO[C@@H]1C[C@@H]2O; InChIKey YNAFMBLTFSPCAE-ZPROQBANSA-O

Synonyms: (1R)-3-{[(2alpha,3xi,5beta,7beta,10beta,13alpha)-4,10-diacetoxy-2-(benzoyloxy)-1,7-dihydroxy-9-oxo-5,20-epoxytax-11-en-13-yl]oxy}-3-oxo-1-phenylpropan-1-aminium; 13-O-beta-Phenylalanoylbaccatin III; beta-Phenylalanoyl baccatin III

KEGG C16523; ChEBI 79186

Formed in:
- Baccatin III + beta-Phenylalanoyl-CoA <=> CoA + 3'-N-Debenzoyl-2'-deoxytaxol (rxn12021, EC 2.3.2.-)
Consumed in:
- 3'-N-Debenzoyl-2'-deoxytaxol => Baccatin III (rxn11708)
- 3'-N-Debenzoyl-2'-deoxytaxol => 3'-N-Debenzoyltaxol (rxn11709)
- O2 + AH2 + 3'-N-Debenzoyl-2'-deoxytaxol <=> H2O + A + 3'-N-Debenzoyltaxol (rxn12022, EC 1.14.-.-)
- O2 + 2 H+ + 3'-N-Debenzoyl-2'-deoxytaxol + Donor-H2 <=> H2O + 3'-N-Debenzoyltaxol + Sulfur-Acceptors (rxn51548)